Organism: Pseudomonas paraeruginosa (strain DSM 24068 / PA7) (Pseudomonas aeruginosa (strain PA7))

Sub-pathway: 1-deoxy-D-xylulose 5-phosphate from D-glyceraldehyde 3-phosphate and pyruvate
Step 1 of 1: 1-deoxy-D-xylulose-5-phosphate synthase, gene dxs (PSPA7_1057), UniProt A6V058, EC 2.2.1.7
  D-glyceraldehyde 3-phosphate + pyruvate + H(+) = 1-deoxy-D-xylulose 5-phosphate + CO2 [RHEA:12605]
  Cofactors: Mg(2+), thiamine diphosphate
  Function: Catalyzes the acyloin condensation reaction between C atoms 2 and 3 of pyruvate and glyceraldehyde 3-phosphate to yield 1-deoxy-D-xylulose-5-phosphate (DXP).
  Evidence for the pathway: by sequence model

Pathway: 1-deoxy-D-xylulose 5-phosphate biosynthesis (metabolic intermediate biosynthesis) in Pseudomonas paraeruginosa (strain DSM 24068 / PA7) (Pseudomonas aeruginosa (strain PA7)).
